Ortholog: actin-binding protein anillin
KEGG ortholog K18621
Symbol: ANLN

## Diseases
Focal segmental glomerulosclerosis (H00626)

## Functional classification
KEGG Orthology (KO) > Brite Hierarchies > Protein families: signaling and cellular processes > Cytoskeleton proteins
Cytoskeleton proteins > Eukaryotic cytoskeleton proteins > Actin filaments / Microfilaments > Actin-binding proteins > Others

## Genes in model organisms
Homo sapiens (human): ANLN
Mus musculus (house mouse): Anln
Drosophila melanogaster (fruit fly): scra, CG30183
Caenorhabditis elegans (nematode): ani-2, ani-3, ani-1
Rattus norvegicus (rat): Anlnl1, Anln
Danio rerio (zebrafish): anln2, anln

## References
Oegema K et al. Functional analysis of a human homologue of the Drosophila actin binding protein anillin suggests a role in cytokinesis. J Cell Biol 150:539-52 (2000) PMID:10931866
